Organism: Mus musculus
Source: CORUM 5.0

Subunits:
- Pcdh15
- Tmc1

Complex: Pcdh15-Tmc1 complex